Ligand: COL7A1
Organism: Homo sapiens
Protein name: Collagen alpha-1(VII) chain

Receptors in cell-cell communication lists:
- ITGA2 (Integrin alpha-2): listed by CellTalkDB, EMBRACE (via LIANA), LRdb, NicheNet v2, OmniPath ligrecextra, Ramilowski 2015, iTALK; putative; PMID 32196115
- ITGB1 (Integrin beta-1): listed by CellTalkDB, EMBRACE (via LIANA), LRdb, NicheNet v2, OmniPath ligrecextra, Ramilowski 2015, iTALK; putative; PMID 32196115
- ITGA1+ITGB1: listed by CellPhoneDB (via LIANA), ICELLNET (via LIANA), LIANA consensus
- ITGA10+ITGB1: listed by CellPhoneDB (via LIANA), ICELLNET (via LIANA), LIANA consensus
- ITGA11+ITGB1: listed by CellPhoneDB (via LIANA), ICELLNET (via LIANA), LIANA consensus
- ITGA2+ITGB1: listed by CellPhoneDB (via LIANA), ICELLNET (via LIANA), LIANA consensus
- ITGB1+ITGA1: listed by CellPhoneDB v5, ICELLNET v2; Adhesion by Collagen/Integrin; adhesion-adhesion; ECM interaction: COL; PMID 15147720, 26857815, 16988024, 21421911
- ITGB1+ITGA10: listed by CellPhoneDB v5, ICELLNET v2; Adhesion by Collagen/Integrin; adhesion-adhesion; ECM interaction: COL; PMID 15147720, 26857815, 16988024, 21421911
- ITGB1+ITGA11: listed by CellPhoneDB v5, ICELLNET v2; Adhesion by Collagen/Integrin; adhesion-adhesion; ECM interaction: COL; PMID 15147720, 26857815, 16988024, 21421911
- ITGB1+ITGA2: listed by CellPhoneDB v5, ICELLNET v2; Adhesion by Collagen/Integrin; adhesion-adhesion; ECM interaction: COL; PMID 15147720, 26857815, 16988024, 21421911
- ITGA1 (Integrin alpha-1): listed by NicheNet v2
- ITGA10 (Integrin alpha-10): listed by NicheNet v2
- ITGA11 (Integrin alpha-11): listed by NicheNet v2